3,4,5,3',4'-pentachlorobiphenyl
Bos taurus, Comparative Toxicogenomics Database, MeSH C023035

3,4,5,3',4'-pentachlorobiphenyl results in increased expression of mRNA:
- CYP1A1, CYP1B1 (PMID 21803134)
- OXT (PMID 19383538)

3,4,5,3',4'-pentachlorobiphenyl results in increased expression of protein:
- CYP1A1 (PMID 25251150)

3,4,5,3',4'-pentachlorobiphenyl results in decreased expression of mRNA:
- GSTA2 (PMID 25251150)

3,4,5,3',4'-pentachlorobiphenyl results in increased secretion of protein:
- OXT (PMID 16780177)

Interactions in context:
- [3,4,3',4'-tetrachlorobiphenyl co-treated with 3,4,5,3',4'-pentachlorobiphenyl co-treated with 3,4,5,3',4',5'-hexachlorobiphenyl] results in increased expression of BAX mRNA (PMID 16322545)
- 2,4,5,2',4',5'-hexachlorobiphenyl inhibits the reaction [3,4,5,3',4'-pentachlorobiphenyl results in increased expression of CYP1A1 mRNA] (PMID 21803134)
- alpha-naphthoflavone inhibits the reaction [3,4,5,3',4'-pentachlorobiphenyl results in increased expression of CYP1A1 mRNA] (PMID 21803134)
- 2,4,5,2',4',5'-hexachlorobiphenyl inhibits the reaction [3,4,5,3',4'-pentachlorobiphenyl results in increased expression of CYP1B1 mRNA] (PMID 21803134)
- alpha-naphthoflavone inhibits the reaction [3,4,5,3',4'-pentachlorobiphenyl results in increased expression of CYP1B1 mRNA] (PMID 21803134)
- 3,4,5,3',4'-pentachlorobiphenyl inhibits the reaction [FSHB protein results in increased secretion of Estradiol] (PMID 16967098)
- 3,4,5,3',4'-pentachlorobiphenyl inhibits the reaction [FSHB protein results in increased secretion of Progesterone] (PMID 16967098)
- 3,4,5,3',4'-pentachlorobiphenyl affects the reaction [LHB protein results in increased secretion of OXT protein] (PMID 16780177)
- 3,4,5,3',4'-pentachlorobiphenyl inhibits the reaction [LHB protein results in increased secretion of Progesterone] (PMID 16967098)
- Genistein inhibits the reaction [3,4,5,3',4'-pentachlorobiphenyl results in increased secretion of OXT protein] (PMID 16967098)

Effects on cell and tissue processes:
- 3,4,5,3',4'-pentachlorobiphenyl inhibits the reaction [FSHB protein affects cellular calcium ion homeostasis], in Ovary, Granulosa Cells, Cells, Cultured (PMID 24195274)
- 3,4,5,3',4'-pentachlorobiphenyl inhibits the reaction [LHB protein affects cellular calcium ion homeostasis], in Ovary, Corpus Luteum, Luteal Cells, Cells, Cultured (PMID 24195274)
